Oscillatory Signaling and Network Responses during the Development of Dictyostelium discoideum
Oscillatory Signaling and Network Responses during the Development of Dictyostelium discoideum. Vanessa A. McMains, et al. Ageing Res Rev. ;7(3):234-248. PMC5155118, Figure 5

PI3K/PLC-signaling: Upon cAMP stimulation, both PI3K and PLC are activated and both target PIP2. Phosphorylation of PIP2 by PI3K produces PIP3, while hydrolysis by PLC produces IP3 and DAG. PIP3 recruits PH domain proteins to the membrane, where they become functionally active. Pathway components, including CRAC, Akt/PKBR1, and TORC2, mediate chemotactic response. Loss of either PI3K or PLC reduces PIP3-signaling, but chemotaxis can proceed in the presence of a fully functional PLA2pathway ().PLA2/Ca2+-signaling: Upon cAMP stimulation, there is an activation of PLA2 and an influx of Ca2+. Ca2+ influx is linked to the IP3/IplA-mediated release of Ca2+ from intracellular stores. PLA2 catalyzes the hydrolysis of phospholipid (PL) to fatty acid, like arachidonate (AA), and lysophospholipid (LysoPL). AA-signaling is a primary mediator of chemotaxis, although Ca2+ can enhance the response. In the absence of PLA2, chemotaxis can proceed in the presence of a fully functional PI3K pathway ().Inhibition of PI3K, PLC, PLA2 and Ca2+-signaling has a more severe impact than if only PI3K and PLA2 are inhibited.GC-signaling: Two guanylyl cyclases (GC), GCA and sGC, regulate cGMP production in response to extracellular cAMP signaling. GCA is constitutively membrane-bound; sGC is localized to the cytosol of unstimulated cells, but is recruited to the leading edge during chemotaxis (see ), where it becomes activated. The predominant GC activity during aggregation is sGC. The cGMP-binding protein GbpC acts downstream of cGMP to regulate myosin filament formation at the cell posterior (see ) and suppress lateral pseudopod formation.Cells lacking both GCA and sGC do not have detectable GC activity and exhibit chemotactic defects to low concentrations of cAMP. In the absence of PI3K/PLA2, chemotaxis can proceed in polarized cells that express fully functional GC pathways, but not in gca/sgc-nulls cells (). Expression of a catalytically inactive version of sGC that can still localize to the cell anterior can partially rescue chemotaxis in gca/sgc-nulls cells that are also inhibited for PI3K-and PLA2- signaling. In contrast, cAMP-stimulated accumulation of cGMP in the absence of anteriorly localized sGC is insufficient for such rescue.
